Receptor: TMPRSS6
Organism: Homo sapiens
Protein name: Transmembrane protease serine 6

Ligands in cell-cell communication lists:
- COL1A1 (Collagen alpha-1(I) chain): listed by Baccin 2019 (via LIANA), CellTalkDB, Cellinker (via LIANA), EMBRACE (via LIANA), LRdb, NicheNet v2, OmniPath ligrecextra, Ramilowski 2015, iTALK; literature supported; PMID 26198319, 32196115, 12149247, 16189514
- LAMA1 (Laminin subunit alpha-1): listed by Baccin 2019 (via LIANA), CellTalkDB, Cellinker (via LIANA), EMBRACE (via LIANA), LRdb, NicheNet v2, OmniPath ligrecextra, Ramilowski 2015, iTALK; literature supported; PMID 26198319, 32196115, 12149247
- FN1 (Fibronectin): listed by Baccin 2019 (via LIANA), CellTalkDB, Cellinker (via LIANA), EMBRACE (via LIANA), LRdb, OmniPath ligrecextra, Ramilowski 2015, iTALK; literature supported; PMID 26198319, 32196115, 12149247